BUD23 (Williams Beuren syndrome chromosome region 22)
Signalling relations curated in SPIKE. Organism: Homo sapiens.

Interacts with: PRKAB1 (Y2H) [PMID 17145710, 17353931]